One subsystem of Sco-GEM, a genome-scale metabolic model of Streptomyces coelicolor A3(2): 1 reaction and 2 genes.
The model file names no subsystems; reactions are grouped by the subsystem or pathway that their identifiers have in BiGG, VMH, KEGG or MetaCyc, so a group may be only a fragment of its pathway.

- ATP + CoA + 4-hydroxybutanoate -> 4-hydroxybutanoyl-CoA + ADP + Phosphate in the cytoplasm. 4-hydroxybutyrate:CoA ligase (ADP-forming), encoded by G_SCO5842 [SCO5842] or G_SCO6582 [SCO6582].

Subsystem: crotonyl-CoA/ethylmalonyl-CoA/hydroxybutyryl-CoA cycle (engineered)